MNXR155819: reaction in the MetaNetX namespace

Reaction: Sn-glycerol-3-phosphate (MNXM1094126) + NAD(+) (MNXM8) = NADH (MNXM10) + dihydroxyacetone phosphate (MNXM77)
Not balanced or not checked.
Compounds:
- Sn-glycerol-3-phosphate (MNXM1094126; biggM:sng3p)
- NAD(+) (MNXM8; chebi:57540), C21H26N7O14P2, charge -1, SMILES NC(=O)C1=CC=C[N+]([C@@H]2O[C@H](COP(=O)([O-])OP(=O)([O-])OC[C@H]3O[C@@H](N4C=NC5=C4N=CN=C5N)[C@H](O)[C@@H]3O)[C@@H](O)[C@H]2O)=C1
- NADH (MNXM10; chebi:57945), C21H27N7O14P2, charge -2, SMILES NC(=O)C1=CN([C@@H]2O[C@H](COP(=O)([O-])OP(=O)([O-])OC[C@H]3O[C@@H](N4C=NC5=C4N=CN=C5N)[C@H](O)[C@@H]3O)[C@@H](O)[C@H]2O)C=CC1
- dihydroxyacetone phosphate (MNXM77; chebi:57642), C3H5O6P, charge -2, SMILES O=C(CO)COP(=O)([O-])[O-]

The same reaction in each source database:
- BiGG DHRG: Nicotinamide adenine dinucleotide + Sn-glycerol-3-phosphate = Dihydroxyacetone phosphate + 3 H+ + Nicotinamide adenine dinucleotide - reduced
